triptolide (part 2 of 2)
Rattus norvegicus, Comparative Toxicogenomics Database, MeSH C001899

- 7,3'-dihydroxy-4'-methoxyisoflavone inhibits the reaction [triptolide results in increased apoptotic process], in Embryo, Mammalian, Heart, Myocytes, Cardiac, Cell Line (PMID 36436616)
- Adenosine Triphosphate inhibits the reaction [triptolide results in increased apoptotic process], in Heart, Myoblasts, Cell Line (PMID 31618665)
- Lithium Chloride inhibits the reaction [triptolide results in increased apoptotic process], in Kidney Tubules, Epithelial Cells, Cell Line (PMID 30926361)
- pifithrin inhibits the reaction [triptolide results in increased apoptotic process], in Heart, Myoblasts, Cell Line (PMID 31618665)
- Quercetin inhibits the reaction [triptolide results in increased apoptotic process], in Leydig Cells (PMID 26277538)
- triptolide results in increased apoptotic process, in Leydig Cells (PMID 26277538)
- triptolide results in increased apoptotic process, in Kidney Tubules, Epithelial Cells, Cell Line (PMID 30926361)
- triptolide results in increased apoptotic process, in Heart, Myoblasts, Cell Line (PMID 31618665)
- triptolide results in increased apoptotic process, in Liver (PMID 31557070)
- triptolide results in increased apoptotic process, in Embryo, Mammalian, Heart, Myocytes, Cardiac, Cell Line (PMID 36436616)
- triptolide results in decreased ATP biosynthetic process, in Heart, Myoblasts, Cell Line (PMID 31618665)
- 7,3'-dihydroxy-4'-methoxyisoflavone inhibits the reaction [[triptolide affects ATP metabolic process] which results in decreased abundance of Adenosine Triphosphate], in Embryo, Mammalian, Heart, Myocytes, Cardiac, Cell Line (PMID 36436616)
- NRF1 protein affects the reaction [7,3'-dihydroxy-4'-methoxyisoflavone inhibits the reaction [[triptolide affects ATP metabolic process] which results in decreased abundance of Adenosine Triphosphate]], in Embryo, Mammalian, Heart, Myocytes, Cardiac, Cell Line (PMID 36436616)
- SR18292 inhibits the reaction [7,3'-dihydroxy-4'-methoxyisoflavone inhibits the reaction [[triptolide affects ATP metabolic process] which results in decreased abundance of Adenosine Triphosphate]], in Embryo, Mammalian, Heart, Myocytes, Cardiac, Cell Line (PMID 36436616)
- triptolide affects ATP metabolic process, in Embryo, Mammalian, Heart, Myocytes, Cardiac, Cell Line (PMID 36436616)
- [triptolide affects ATP metabolic process] which results in decreased abundance of Adenosine Triphosphate, in Embryo, Mammalian, Heart, Myocytes, Cardiac, Cell Line (PMID 36436616)
- triptolide affects cell cycle, in Liver (PMID 23639586)
- triptolide affects cell redox homeostasis, in Liver (PMID 23639586)
- 7,3'-dihydroxy-4'-methoxyisoflavone inhibits the reaction [triptolide results in decreased cellular metabolic process], in Embryo, Mammalian, Heart, Myocytes, Cardiac, Cell Line (PMID 36436616)
- Lithium Chloride inhibits the reaction [triptolide results in decreased cellular metabolic process], in Kidney Tubules, Epithelial Cells, Cell Line (PMID 30926361)
- triptolide promotes the reaction [Atorvastatin results in decreased cellular metabolic process], in Hepatocytes, Cells, Cultured (PMID 33600922)
- triptolide results in decreased cellular metabolic process, in Kidney Tubules, Epithelial Cells, Cell Line (PMID 30926361)
- triptolide results in decreased cellular metabolic process, in Embryo, Mammalian, Heart, Myocytes, Cardiac, Cell Line (PMID 36436616)
- 7,3'-dihydroxy-4'-methoxyisoflavone inhibits the reaction [triptolide results in decreased cellular respiration], in Embryo, Mammalian, Heart, Myocytes, Cardiac, Cell Line, Mitochondria (PMID 36436616)
- 7,3'-dihydroxy-4'-methoxyisoflavone inhibits the reaction [triptolide results in increased cellular respiration], in Embryo, Mammalian, Heart, Myocytes, Cardiac, Cell Line (PMID 36436616)
- triptolide results in decreased cellular respiration, in Embryo, Mammalian, Heart, Myocytes, Cardiac, Cell Line, Mitochondria (PMID 36436616)
- triptolide results in increased cellular respiration, in Embryo, Mammalian, Heart, Myocytes, Cardiac, Cell Line (PMID 36436616)
- triptolide results in decreased creatinine metabolic process, in Serum (PMID 32519852)
- [triptolide results in decreased creatinine metabolic process] which results in increased abundance of Creatinine, in Serum (PMID 32519852)
- triptolide affects glucose homeostasis, in Liver (PMID 23639586)
- pifithrin inhibits the reaction [[triptolide results in decreased glucose import] which results in decreased uptake of 2-(N-(7-nitrobenz-2-oxa-1,3-diazol-4-yl)amino)-2-deoxyglucose], in Heart, Myoblasts, Cell Line (PMID 31618665)
- TP53 protein affects the reaction [[triptolide results in decreased glucose import] which results in decreased uptake of 2-(N-(7-nitrobenz-2-oxa-1,3-diazol-4-yl)amino)-2-deoxyglucose], in Heart, Myoblasts, Cell Line (PMID 31618665)
- triptolide results in decreased glucose import, in Heart, Myoblasts, Cell Line (PMID 31618665)
- [triptolide results in decreased glucose import] which results in decreased uptake of 2-(N-(7-nitrobenz-2-oxa-1,3-diazol-4-yl)amino)-2-deoxyglucose, in Heart, Myoblasts, Cell Line (PMID 31618665)
- pifithrin inhibits the reaction [triptolide results in decreased glucose metabolic process], in Heart, Myoblasts, Cell Line (PMID 31618665)
- triptolide affects glucose metabolic process, in Liver (PMID 23639586)
- triptolide results in decreased glucose metabolic process, in Heart, Myoblasts, Cell Line (PMID 31618665)
- Lithium Chloride inhibits the reaction [[triptolide results in decreased glutathione biosynthetic process] which results in decreased abundance of Glutathione], in Kidney Tubules, Epithelial Cells, Cell Line, Intracellular Space (PMID 30926361)
- triptolide results in decreased glutathione biosynthetic process, in Kidney Tubules, Epithelial Cells, Cell Line, Intracellular Space (PMID 30926361)
- [triptolide results in decreased glutathione biosynthetic process] which results in decreased abundance of Glutathione, in Kidney Tubules, Epithelial Cells, Cell Line, Intracellular Space (PMID 30926361)
- Quercetin inhibits the reaction [triptolide results in decreased glutathione peroxidase activity], in Leydig Cells (PMID 26277538)
- triptolide results in decreased glutathione peroxidase activity, in Leydig Cells (PMID 26277538)
- triptolide results in increased L-aspartate:2-oxoglutarate aminotransferase activity, in Serum (PMID 33832337)
- 7,3'-dihydroxy-4'-methoxyisoflavone inhibits the reaction [[triptolide affects regulation of mitochondrial membrane potential] which results in increased mitochondrial depolarization], in Embryo, Mammalian, Heart, Myocytes, Cardiac, Cell Line, Mitochondria (PMID 36436616)
- 7,3'-dihydroxy-4'-methoxyisoflavone inhibits the reaction [triptolide results in increased mitochondrial depolarization], in Embryo, Mammalian, Heart, Myocytes, Cardiac, Cell Line, Mitochondria (PMID 36436616)
- [triptolide affects regulation of mitochondrial membrane potential] which results in increased mitochondrial depolarization, in Embryo, Mammalian, Heart, Myocytes, Cardiac, Cell Line, Mitochondria (PMID 36436616)
- triptolide results in increased mitochondrial depolarization, in Embryo, Mammalian, Heart, Myocytes, Cardiac, Cell Line, Mitochondria (PMID 36436616)
- 7,3'-dihydroxy-4'-methoxyisoflavone inhibits the reaction [[triptolide results in decreased mitochondrial DNA replication] which results in decreased mitochondrion], in Embryo, Mammalian, Heart, Myocytes, Cardiac, Cell Line, Mitochondria (PMID 36436616)
- SR18292 inhibits the reaction [7,3'-dihydroxy-4'-methoxyisoflavone inhibits the reaction [[triptolide results in decreased mitochondrial DNA replication] which results in decreased mitochondrion]], in Embryo, Mammalian, Heart, Myocytes, Cardiac, Cell Line, Mitochondria (PMID 36436616)
- triptolide results in decreased mitochondrial DNA replication, in Embryo, Mammalian, Heart, Myocytes, Cardiac, Cell Line, Mitochondria (PMID 36436616)
- [triptolide results in decreased mitochondrial DNA replication] which results in decreased mitochondrion, in Embryo, Mammalian, Heart, Myocytes, Cardiac, Cell Line, Mitochondria (PMID 36436616)
- 7,3'-dihydroxy-4'-methoxyisoflavone inhibits the reaction [[triptolide affects NAD metabolic process] which results in decreased abundance of NAD], in Embryo, Mammalian, Heart, Myocytes, Cardiac, Cell Line (PMID 36436616)
- triptolide affects NAD metabolic process, in Embryo, Mammalian, Heart, Myocytes, Cardiac, Cell Line (PMID 36436616)
- [triptolide affects NAD metabolic process] which results in decreased abundance of NAD, in Embryo, Mammalian, Heart, Myocytes, Cardiac, Cell Line (PMID 36436616)
- triptolide results in increased necrotic cell death, in Liver (PMID 31557070)
- pifithrin inhibits the reaction [triptolide results in increased negative regulation of cell population proliferation], in Myoblasts, Cardiac, Cell Line (PMID 30009776)
- triptolide results in increased negative regulation of cell population proliferation, in Myoblasts, Cardiac, Cell Line (PMID 30009776)
- Val-Pro-Met-Leu-Lys inhibits the reaction [triptolide results in increased negative regulation of cell population proliferation], in Myoblasts, Cardiac, Cell Line (PMID 30009776)
- triptolide affects nucleobase metabolic process, in Kidney (PMID 32519852)
- [triptolide affects nucleobase metabolic process] which results in decreased abundance of allantoic acid, in Kidney (PMID 32519852)
- [triptolide affects nucleobase metabolic process] which results in decreased abundance of Hypoxanthine, in Kidney (PMID 32519852)
- triptolide affects phospholipid metabolic process, in Kidney (PMID 32519852)
- [triptolide affects phospholipid metabolic process] which results in decreased abundance of Lysophosphatidylcholines, in Kidney (PMID 32519852)
- [triptolide affects phospholipid metabolic process] which results in decreased abundance of Phosphatidic Acids, in Kidney (PMID 32519852)
- [triptolide affects phospholipid metabolic process] which results in decreased abundance of Phosphatidylcholines, in Kidney (PMID 32519852)
- triptolide results in increased positive regulation of actin filament depolymerization, in Sertoli Cells, Cells, Cultured (PMID 27554044)
- triptolide results in decreased positive regulation of adherens junction organization, in Sertoli Cells, Cells, Cultured (PMID 27554044)
- Acetylcysteine inhibits the reaction [triptolide results in increased positive regulation of apoptotic process], in Myoblasts, Cardiac, Cell Line (PMID 25169008)
- NFE2L2 protein inhibits the reaction [triptolide results in increased positive regulation of apoptotic process], in Myoblasts, Cardiac, Cell Line (PMID 25169008)
- triptolide affects positive regulation of apoptotic process, in Liver (PMID 23639586)
- triptolide results in increased positive regulation of apoptotic process, in Myoblasts, Cardiac, Cell Line (PMID 25169008)
- triptolide results in increased positive regulation of cell death, in Sertoli Cells, Cells, Cultured (PMID 27554044)
- triptolide affects positive regulation of cellular response to oxidative stress, in Liver (PMID 23639586)
- triptolide results in decreased positive regulation of flagellated sperm motility, in Testis, Spermatozoa (PMID 27554044)
- triptolide results in decreased positive regulation of heterotypic cell-cell adhesion, in Sertoli Cells, Germ Cells, Cells, Cultured (PMID 27554044)
- pifithrin inhibits the reaction [triptolide results in decreased positive regulation of mitochondrial membrane potential], in Myoblasts, Cardiac, Cell Line (PMID 30009776)
- triptolide results in decreased positive regulation of mitochondrial membrane potential, in Myoblasts, Cardiac, Cell Line (PMID 25169008, 30009776)
- Val-Pro-Met-Leu-Lys inhibits the reaction [triptolide results in decreased positive regulation of mitochondrial membrane potential], in Myoblasts, Cardiac, Cell Line (PMID 30009776)
- triptolide results in increased positive regulation of necrotic cell death, in Myoblasts, Cardiac, Cell Line (PMID 25169008)
- pifithrin inhibits the reaction [triptolide results in increased positive regulation of protein import into nucleus], in Myoblasts, Cardiac, Cell Line (PMID 30009776)
- pifithrin inhibits the reaction [[triptolide results in increased positive regulation of protein import into nucleus] which affects the localization of TP53 protein], in Myoblasts, Cardiac, Cell Line (PMID 30009776)
- triptolide results in increased positive regulation of protein import into nucleus, in Myoblasts, Cardiac, Cell Line (PMID 30009776)
- [triptolide results in increased positive regulation of protein import into nucleus] which affects the localization of TP53 protein, in Myoblasts, Cardiac, Cell Line (PMID 30009776)
- Acetylcysteine inhibits the reaction [triptolide results in increased positive regulation of reactive oxygen species biosynthetic process], in Myoblasts, Cardiac, Cell Line (PMID 25169008)
- pifithrin inhibits the reaction [triptolide results in increased positive regulation of reactive oxygen species biosynthetic process], in Myoblasts, Cardiac, Cell Line (PMID 30009776)
- triptolide results in increased positive regulation of reactive oxygen species biosynthetic process, in Myoblasts, Cardiac, Cell Line (PMID 25169008, 30009776)
- Val-Pro-Met-Leu-Lys inhibits the reaction [triptolide results in increased positive regulation of reactive oxygen species biosynthetic process], in Myoblasts, Cardiac, Cell Line (PMID 30009776)
- triptolide results in increased positive regulation of release of cytochrome c from mitochondria, in Myoblasts, Cardiac, Cell Line (PMID 25169008, 30009776)
- Val-Pro-Met-Leu-Lys inhibits the reaction [triptolide results in increased positive regulation of release of cytochrome c from mitochondria], in Myoblasts, Cardiac, Cell Line (PMID 30009776)
- triptolide results in decreased positive regulation of superoxide dismutase activity, in Myoblasts, Cardiac, Cell Line (PMID 25169008)
- pifithrin inhibits the reaction [[triptolide affects protein import into nucleus] which results in increased import of TP53 protein], in Heart, Myoblasts, Cell Line (PMID 31618665)
- triptolide affects protein import into nucleus, in Heart, Myoblasts, Cell Line (PMID 31618665)
- [triptolide affects protein import into nucleus] which results in increased import of TP53 protein, in Heart, Myoblasts, Cell Line (PMID 31618665)
- triptolide results in decreased protein localization to mitochondrion, in Myoblasts, Cardiac, Cell Line (PMID 30009776)
- [triptolide results in decreased protein localization to mitochondrion] which affects the localization of BCL2L1 protein, in Myoblasts, Cardiac, Cell Line (PMID 30009776)
- [triptolide results in decreased protein localization to mitochondrion] which affects the localization of BCL2 protein, in Myoblasts, Cardiac, Cell Line (PMID 30009776)
- [triptolide results in decreased protein localization to mitochondrion] which affects the localization of TP53 protein, in Myoblasts, Cardiac, Cell Line (PMID 30009776)
- triptolide results in increased protein localization to mitochondrion, in Myoblasts, Cardiac, Cell Line (PMID 30009776)
- [triptolide results in increased protein localization to mitochondrion] which affects the localization of BAK1 protein, in Myoblasts, Cardiac, Cell Line (PMID 30009776)
- [triptolide results in increased protein localization to mitochondrion] which affects the localization of BAX protein, in Myoblasts, Cardiac, Cell Line (PMID 30009776)
- Val-Pro-Met-Leu-Lys inhibits the reaction [triptolide results in decreased protein localization to mitochondrion], in Myoblasts, Cardiac, Cell Line (PMID 30009776)
- Val-Pro-Met-Leu-Lys inhibits the reaction [[triptolide results in decreased protein localization to mitochondrion] which affects the localization of BCL2 protein], in Myoblasts, Cardiac, Cell Line (PMID 30009776)
- Val-Pro-Met-Leu-Lys inhibits the reaction [triptolide results in increased protein localization to mitochondrion], in Myoblasts, Cardiac, Cell Line (PMID 30009776)
- Val-Pro-Met-Leu-Lys inhibits the reaction [[triptolide results in increased protein localization to mitochondrion] which affects the localization of BAK1 protein], in Myoblasts, Cardiac, Cell Line (PMID 30009776)
- Val-Pro-Met-Leu-Lys inhibits the reaction [[triptolide results in increased protein localization to mitochondrion] which affects the localization of BAX protein], in Myoblasts, Cardiac, Cell Line (PMID 30009776)
- triptolide results in increased reactive oxygen species biosynthetic process, in Kidney Tubules, Epithelial Cells, Cell Line (PMID 30926361)
- Quercetin inhibits the reaction [triptolide results in increased reactive oxygen species metabolic process], in Leydig Cells (PMID 26277538)
- triptolide results in increased reactive oxygen species metabolic process, in Leydig Cells (PMID 26277538)
- triptolide affects regulation of glucose-6-phosphatase activity, in Liver (PMID 23639586)
- 7,3'-dihydroxy-4'-methoxyisoflavone inhibits the reaction [triptolide affects regulation of mitochondrial membrane potential], in Embryo, Mammalian, Heart, Myocytes, Cardiac, Cell Line, Mitochondria (PMID 36436616)
- Quercetin inhibits the reaction [triptolide affects regulation of mitochondrial membrane potential], in Leydig Cells (PMID 26277538)
- triptolide affects regulation of mitochondrial membrane potential, in Leydig Cells (PMID 26277538)
- triptolide affects regulation of mitochondrial membrane potential, in Embryo, Mammalian, Heart, Myocytes, Cardiac, Cell Line, Mitochondria (PMID 36436616)
- triptolide affects sphingolipid metabolic process, in Kidney (PMID 32519852)
- [triptolide affects sphingolipid metabolic process] which results in decreased abundance of Sphingosine, in Kidney (PMID 32519852)
- Quercetin inhibits the reaction [triptolide results in decreased superoxide dismutase activity], in Leydig Cells (PMID 26277538)
- triptolide results in decreased superoxide dismutase activity, in Leydig Cells (PMID 26277538)
- triptolide results in decreased urate metabolic process, in Serum (PMID 32519852)
- [triptolide results in decreased urate metabolic process] which results in increased abundance of Urea, in Serum (PMID 32519852)
